Organism: Bacillus subtilis 168
Source: SubtiWiki functional category

Genes and their functions:
- bceR (BSU_30400): resistance against toxic peptides
- cheB (BSU_16420): motility and chemotaxis
- cheV (BSU_14010): control of CheA activity
- cheY (BSU_16330): modulation of flagellar switch bias
- citT (BSU_07590): regulation of citrate uptake
- comA (BSU_31680): regulation of genetic competence and quorum sensing
- cssR (BSU_33010): control of cellular responses to protein secretion stress
- dctR (BSU_04460): regulation of the dctS-dctR-dctP operon
- degU (BSU_35490): regulation of degradative enzymes, genetic competence, and other adaptive responses
- desR (BSU_19200): regulation of cold shock expression of des
- glnL (BSU_02450): regulation of the glsA-glnT operon
- liaR (BSU_33080): regulation of the liaI-liaH-liaG-liaF-liaS-liaR operon
- lnrK (BSU_08300): resistance to linearmycin
- lytT (BSU_28920): control of pyruvate utilization
- malR (BSU_31530): regulation of malate uptake
- natR (BSU_02740): regulation of the natA-natB operon
- phoP (BSU_29110): regulation of phosphate metabolism (phoA, phoB, phoD, resABCDE, tagA-tagB, tagDEF, tuaA-H)
- psdR (BSU_34720): resistance against toxic peptides
- resD (BSU_23120): regulation of aerobic and anaerobic respiration
- rhgL (BSU_06960): unknown
- spo0A (BSU_24220): initiation of sporulation
- spo0F (BSU_37130): initiation of sporulation
- walR (BSU_40410): control of cell wall metabolism
- ybdJ (BSU_02000): unknown
- ycbL (BSU_02550): unknown
- yclJ (BSU_03750): unknown
- ydfI (BSU_05420): control of ydfJ expression
- yhcZ (BSU_09330): unknown
- ykoG (BSU_13250): unknown
- yneI (BSU_17940): unknown
- yrkP (BSU_26430): unknown
- yvfU (BSU_34060): unknown
- yvrHb (BSU_33221): regulation cell surface maintenance
- yxdJ (BSU_39660): resistance against toxic peptides
- yxjL (BSU_38910): unknown

The category is: Phosphorylation on an Asp residue

Parent categories: Groups of genes > Phosphoproteins
